propetamphos
Rattus norvegicus, Comparative Toxicogenomics Database, MeSH C035967

Propetamphos results in decreased activity of protein:
- Cat, G6pd (PMID 25926273)

Propetamphos results in increased activity of protein:
- Cycs, Cyp2e1 (PMID 25926273)

Interactions in context:
- [cypermethrin co-treated with propetamphos] results in decreased activity of CAT protein (PMID 25926273)
- [propetamphos co-treated with cypermethrin] results in increased activity of CYCS protein (PMID 25926273)
- [cypermethrin co-treated with propetamphos] results in increased activity of CYP2E1 protein (PMID 25926273)
- [cypermethrin co-treated with propetamphos] results in decreased activity of G6PD protein (PMID 25926273)

Effects on cell and tissue processes:
- [cypermethrin co-treated with propetamphos] results in decreased glutathione biosynthetic process, in Liver (PMID 25926273)
- propetamphos results in decreased glutathione biosynthetic process, in Liver (PMID 25926273)
- [cypermethrin co-treated with propetamphos] results in decreased glutathione peroxidase activity (PMID 25926273)
- propetamphos results in decreased glutathione peroxidase activity (PMID 25926273)
- [cypermethrin co-treated with propetamphos] results in decreased glutathione transferase activity, in Liver (PMID 25926273)
- [cypermethrin co-treated with propetamphos] results in increased lipid catabolic process (PMID 25926273)
- propetamphos results in increased lipid catabolic process (PMID 25926273)
- [cypermethrin co-treated with propetamphos] results in increased nitric oxide biosynthetic process (PMID 25926273)
- propetamphos results in increased nitric oxide biosynthetic process (PMID 25926273)
- [cypermethrin co-treated with propetamphos] results in decreased superoxide dismutase activity (PMID 25926273)
- propetamphos results in decreased superoxide dismutase activity (PMID 25926273)
